Pathway figure: Kynurenine pathway
Paper: Indoleamine 2,3-Dioxygenase and Tolerance: Where Are We Now?. Andrew L. Mellor, et al. Front Immunol. 2017;8:1360. PMC5663846, F1
Candidate Homo sapiens genes, from OCR of the figure and alias matching: KMO, HAAO, GPR35, PDK1, AHR

Caption: The Kynurenine pathway. IDO catabolizes indole compounds, including Trp and 5-hydroxytryptamine. Enzymes (blue) downstream of IDO generate bioactive catabolites called kynurenines. Immune and CNS cells express sensors (red) that detect these metabolic changes to impact immunologic and neurologic processes.
